EC 2.7.12.1: dual-specificity kinase (BRENDA) (part 4 of 5)

Qian, W.; Jin, N.; Shi, J.; Yin, X.; Jin, X.; Wang, S.; Cao, M.; Iqbal, K.; Gong, C.X.; Liu, F. Dual-specificity tyrosine phosphorylation-regulated kinase 1A (Dyrk1A) enhances tau expression (2013), J. Alzheimers Dis., 37, 529-538.
Organisms: Homo sapiens
Protein: DYRK1A (Q13627)
Function: physiological function (enzyme Dyrk1A interacts with and phosphorylates diverse cellular proteins including transcription and splicing factors. Dyrk1A enhances tau expression and regulates expression of endogenous tau in neuronal cells, mechanism, overview. Dyrk1A does not enhance tau gene transcription, but increases tau mRNA stability. The enhancement does not require the kinase activity of Dyrk1A, the inactive enzyme mutant K188R also increases tau expression. Dyrk1A increases the expression of tau isoforms containing exon 10 to a larger extent than isoforms lacking exon 10. Dyrk1A is overexpressed in Down syndrome and may play a critical role in the early onset of tau pathology in this disease)
Localisation: nucleus (Dyrk1A contains a nuclear targeting signal sequence)
Source tissue: HEK-293FT cell; neuronal cell
Variants: K188R (site-directed mutagenesis, catalytically inactive mutant); construction of three deletion mutations of Dyrk1A from C-terminus, including Dyrk1A1-616 without S/T region, Dyrk1A1-588 without His repeats and S/T region, and Dyrk1A1-474 without PEST, His repeats, and S/T region for investigation whether C-terminus of Dyrk1A is responsible for the regulation of tau expression. All three C-terminal deletion mutations of Dyrk1A enhance the expression of tau to a much less extent as compared with the full length Dyrk1A
Subunits: Dyrk1A contains a nuclear targeting signal sequence, a protein kinase domain, a PEST domain (protein domain that is enriched in proline (P), glutamic acid (E), serine (S), and threonine (T) residues), 13 consecutive histidine residues (His repeats) and a serine/threonine rich segment (S/T). The PEST region is located in the C terminus of the catalytic domain. A stretch of 13 histidines located between 607 and 619 amino acid residues follows subsequently a segment of 14 serine/threonine residues
Names used: dual-specificity tyrosine phosphorylation-regulated kinase 1A Dyrk1A

Huang, S.-H.; Long, M.; Wu, C.-H.; Kwon-Chung, K.J.; Chang, Y.C.; Chi, F.; Lee, S.; Jong, A. Invasion of Cryptococcus neoformans into human brain microvascular endothelial cells is mediated through the lipid rafts-endocytic pathway via the dual specificity tyrosine phosphorylation-regulated kinase 3 (DYRK3) (2011), J. Biol. Chem., 286, 34761-34769.
Organisms: Homo sapiens
Protein: DYRK3 (O43781)
Function: malfunction (the endocytic process of invasion of human brain microvascular endothelial cells. Cryptococcus neoformans is abolished by cytochalasin D, nocodazole, or anti-DYRK3 siRNA); physiological function (Cryptococcus neoformans invasion is mediated through the endocytic pathway via lipid rafts.Human CD44 molecules from lipid rafts can directly interact with hyaluronic acid, the Cryptococcus neoformans ligand. Bikunin, which perturbs CD44 function in the lipid raft, can block Cryptococcus neoformans adhesion and invasion of human brain microvascular endothelial cells. Cryptococcus neoformans internalization into human brain microvascular endothelial cells involves the CD44 protein of the hosts, cytoskeleton, and intracellular kinase-DYRK3, overview. Cryptococcus neoformans-induced endocytic dynamics require actin filaments, microtubules, and DYRK3. Effect of DYRK3 on Cryptococcus neoformans transversal across the blood-brain barrier in vitro)
Localisation: lipid raft; plasma membrane
Source tissue: brain; endothelial cell (human brain microvascular endothelial cells); erythroid cell (DYRK3 is initially identified as an erythroid kinase (REDK), as the gene is expressed preferentially in erythroid cells); HeLa cell
Variants: enzyme knockout by anti-DYRK3 siRNA expression in brain microvascular endothelial cells and HeLa cells causing similar phenotypes, overview
Names used: dual specificity tyrosine phosphorylation-regulated kinase 3; DYRK3; erythroid kinase; REDK

Papadopoulos, C.; Arato, K.; Lilienthal, E.; Zerweck, J.; Schutkowski, M.; Chatain, N.; Mueller-Newen, G.; Becker, W.; de la Luna, S Splice variants of the dual specificity tyrosine phosphorylation-regulated kinase 4 (DYRK4) differ in their subcellular localization and catalytic activity (2011), J. Biol. Chem., 286, 5494-5505.
Organisms: Homo sapiens, Mus musculus
Protein: DYRK4 (Q9NR20) [Homo sapiens]; Dyrk4 (Q8BI55) [Mus musculus]
Natural substrates and products: ATP + a protein -> ADP + a phosphoprotein [Homo sapiens, Mus musculus]; autophosphorylation of a tyrosine residue within the activation loop is necessary for full DYRK4 kinase activity [Mus musculus]; autophosphorylation of the tyrosine 246 residue within the activation loop is necessary for full DYRK4 kinase activity, no differences in tyrosine phosphorylation are evident for the long and the short human DYRK4 isoforms [Homo sapiens]
Substrates and products: ATP + biotin-Ttds-TPGSRSRTPSLPT -> ADP + phosphorylated biotin-Ttds-TPGSRSRTPSLPT (i.e. peptide PEP3) [Homo sapiens, Mus musculus]; ATP + biotin-Ttds-VGLLKLASPELER -> ADP + phosphorylated biotin-Ttds-VGLLKLASPELER (i.e. peptide PEP285) [Homo sapiens, Mus musculus]; ATP + RRARKLTATPTPLGG -> ADP + RRARKLTApTPTPLGG (i.e. peptide SAPtide) [Homo sapiens, Mus musculus]; ATP + RRRFRPASPLRGPPK -> ADP + RRRFRPApSPLRGPPK (i.e. peptide DYRKtide, designed on the basis of the phosphorylation consensus sequence for DYRK1A) [Homo sapiens, Mus musculus]
Cofactors: ATP [Homo sapiens, Mus musculus]
Metals and ions: Mg2+ (required) [Homo sapiens, Mus musculus]
Activators (+): autophosphorylation of a tyrosine residue within the activation loop is necessary for full DYRK4 kinase activity [Homo sapiens, Mus musculus]
Function: evolution (enzyme DYRK4 belongs to the dual specificity tyrosine phosphorylation-regulated kinases, DYRKs, a family of conserved protein kinases that play key roles in the regulation of cell differentiation, proliferation, and survival. DYRKs contain a conserved Tyr-Xaa-Tyr motif in the activation loop. Autophosphorylation of a second tyrosine residue within the activation loop is necessary for full DYRK4 kinase activity and is a defining feature of the DYRK family. Family members DYRK1A, DYRK2, and DYRK4 differ in their target recognition sequence, and preference for an arginine residue at position P -3 is a feature of DYRK1A but not of DYRK2 and DYRK4) [Homo sapiens, Mus musculus]; malfunction (some splicing events affect the catalytic domain, including a three-amino acid deletion within subdomain XI that markedly reduces the enzymatic activity of DYRK4) [Homo sapiens, Mus musculus]; both human and murine DYRK4 genes express several transcripts as a result of alternative splicing, with the two main protein products differing in their N-terminal domain [Homo sapiens, Mus musculus]; physiological function (several splice variants of DYRK4 have distinct functional capacities) [Homo sapiens, Mus musculus]
Localisation: cytoplasm (most of the DYRK4 isoforms show a preferential cytoplasmic localization) [Homo sapiens, Mus musculus]; nucleoplasm (one of several splice variants of DYRK4 contains a nuclear localization signal in its extended N-terminus that mediates its interaction with importin alpha3 and alpha5 and that is capable of targeting a heterologous protein to the nucleus. The nucleocytoplasmic mobility of this variant differs from that of a shorter isoform. The long isoform (mDYRK4642) does not exit the nucleus) [Mus musculus]; nucleoplasm (one of several splice variants of DYRK4, the long isoform, contains a nuclear localization signal in its extended N-terminus that mediates its interaction with importin alpha3 and alpha5 and that is capable of targeting a heterologous protein to the nucleus. The nucleocytoplasmic mobility of this variant differs from that of a shorter isoform) [Homo sapiens]
Source tissue: several splice variants of DYRK4 are expressed in tissue-specific patterns, Dyrk4 shows a wide tissue distribution in humans [Homo sapiens, Mus musculus]
Post-translational modification: phosphoprotein (autophosphorylation of a tyrosine residue within the activation loop is necessary for full DYRK4 kinase activity) [Homo sapiens, Mus musculus]
Variants: Y246F (site-directed mutagenesis, mutation of the autophosphorylation site. The DYRK4 mutant is neither autophosphorylated nor does it display kinase activity on a synthetic substrate, the exogenous peptide substrate DYRKtide) [Homo sapiens]
pH optimum: 7.4 (assay at, recombinant enzyme) [Homo sapiens, Mus musculus]
Temperature optimum: 30 °C (assay at, recombinant enzyme) [Homo sapiens, Mus musculus]
Cloning: gene DYRK4, DNA and amino acid sequence determination and analysis, splicing variants analysis and comparison to the human splicing variants, expression analysis, overview. Recombinant expression of GST-tagged enzyme in Escherichia coli strain BL21(DE3)pLysS and of the GFP-tagged DYRK4 N-terminus in HEK-293T cells [Mus musculus]; gene DYRK4, DNA and amino acid sequence determination and analysis, splicing variants analysis and comparison to the murine splicing variants, expression analysis, overview. Recombinant expression of GST-tagged enzyme in Escherichia coli strain BL21(DE3)pLysS and in insect cells [Homo sapiens]
Names used: dual specificity tyrosine phosphorylation-regulated kinase 4 [Homo sapiens, Mus musculus]; DYRK4 [Homo sapiens, Mus musculus]

Arora, G.; Sajid, A.; Arulanandh, M.D.; Singhal, A.; Mattoo, A.R.; Pomerantsev, A.P.; Leppla, S.H.; Maiti, S.; Singh, Y. Unveiling the novel dual specificity protein kinases in Bacillus anthracis (2012), J. Biol. Chem., 287, 26749-26763.
Organisms: Bacillus anthracis
Protein: several strains
Natural substrates and products: ATP + a protein -> ADP + a phosphoprotein; PrkG is a unique dual specificity protein kinase that mediates autophosphorylation and substrate phosphorylation on Ser, Thr, and Tyr residues
Substrates and products: ATP + myelin basic protein -> ADP + phospho-[myelin basic protein] (the substrate is phosphorylated on Ser, Thr, and Tyr residues by PrkG); ATP + pyruvate kinase -> ADP + phospho-[pyruvate kinase] (phosphorylated by PrkD on Ser and Thr residues); no activity with pyruvate kinase as substrate, and with probable substrates Ef-Tu, Ef-G, SsbA, Bas4487, and Bas1176; the enzyme performs autophosphorylation on several Ser/Thr residues and three Tyr residues, e.g. Ser162 or Tyr182 and two probable phospho residues Thr180 and Thr181 that are present in the activation loop of the PrkD catalytic domain
Cofactors: ATP (dependent on)
Metals and ions: Mg2+ (required, the enzyme requires Mn2+ or Mg2+ for activity); Mn2+ (required, the enzyme requires Mn2+ or Mg2+ for activity)
Activators (+): PrkG activation by phosphorylation seems to be quite complex and is dependent on multiple residues, e.g. the two critical residues Tyr349 and Thr245
Inhibitors (-): genistein (inhibits the enzyme and affects Bacillus anthracis cell growth)
Function: evolution (Ser/Thr protein kinases present in Bacillus anthracis genome: Bacillus anthracis has lost key tyrosine kinases and gained novel dual specificity kinases. Dual specificity protein kinases are identified, of which one is similar to the eukaryotic DYRK superfamily. PhrkD and PrkG DSPKs belong to different classes and have different modes of regulation. The mechanism of autophosphorylation and the substrate phosphorylation in PrkG is distinct from that of PrkD and involves Thr residues in addition to Tyr residues); malfunction (loss of Ser162 and Tyr182 in PrkD results in a significant loss in substrate phosphorylation); absence of characteristic DYRK motifs, such as the DYRK homology box, N-terminal autophosphorylation accessory region, and motif rich in Pro, Glu, Ser, and Thr residues (PEST) in PrkD; physiological function (possible role of the kinase in cell growth and development)
Source tissue: the enzyme is expressed in all phases of growth
Post-translational modification: phosphoprotein (phosphorylation on Tyr residues regulates the kinase activity of PrkD. The enzyme is able to autophosphorylate on several Ser/Thr residues and three Tyr residues, e.g. Ser162, or Tyr182 and two probable phosphoresidues Thr180 and Thr181 that are present in the activation loop of the PrkD catalytic domain. Partial dephosphorylation occurs by PrpC, a Ser/Thr protein phosphatase, that is also found to possess dual specificity); phosphoprotein (phosphorylation on Tyr residues regulates the kinase activity of PrkG. The enzyme is able to autophosphorylate. Complete dephosphorylation occurs by PrpC, a Ser/Thr protein phosphatase, that is also found to possess dual specificity)
Variants: K53M (site-directed mutagenesis, inactive mutant); loss of Ser162 and Tyr182 in PrkD results in a significant loss in substrate phosphorylation; T180A (site-directed mutagenesis, the mutant enzyme shows loss in activity); T181A (site-directed mutagenesis, the mutant enzyme shows loss in activity and in phosphorylation); T181A/Y182F (site-directed mutagenesis, the mutant enzyme shows high loss in activity and in phosphorylation); T245A/Y349F (site-directed mutagenesis, the mutant enzyme shows high loss in activity and in phosphorylation); Y182F (site-directed mutagenesis, the mutant enzyme shows loss in activity)
pH optimum: 7.2 (assay at)
Temperature optimum: 25 °C
Cloning: enzyme PrkD expression analysis, recombinant expression of His- or GST-tagged enzyme in Escherichia coli strain BL21(DE3); PrkG expression analysis, recombinant expression of His- or GST-tagged enzyme in Escherichia coli strain BL21(DE3)
Purification: recombinant His- or GST-tagged enzyme from Escherichia coli strain BL21(DE3) by nickel or glutathione affinity chromatography, respectively
Names used: Bas2037; Bas2152; DSPK; dual specificity protein kinase; PrkD; PrkG

Yin, X.; Jin, N.; Gu, J.; Shi, J.; Zhou, J.; Gong, C.-X.; Iqbal, K.; Grundke-Iqbal, I.; Liu, F. Dual-specificity tyrosine phosphorylation-regulated kinase 1A (Dyrk1A) modulates serine/arginine-rich protein 55 (SRp55)-promoted Tau exon 10 inclusion (2012), J. Biol. Chem., 287, 30497-30506.
Organisms: Rattus norvegicus
Protein: Dyrk1a (Q63470)
Natural substrates and products: ATP + a protein -> ADP + a phosphoprotein; ATP + serine/arginine-rich protein 55 -> ADP + phospho-serine/arginine-rich protein 55 (i.e. splicing factor SRp55, DYRK1a mainly phosphorylates the proline-rich domain of SRp55)
Substrates and products: ATP + serine/arginine-rich protein 55 -> ADP + phospho-serine/arginine-rich protein 55 (i.e. splicing factor SRp55, DYRK1a mainly phosphorylates the proline-rich domain of SRp55. Dyrk1A phosphorylation sites are Ser280, Ser303, and Ser316)
Cofactors: ATP
Metals and ions: Mg2+ (required)
Function: malfunction (overexpression of Dyrk1A does not affect Tau exon 10 inclusion, whereas the expression of dominant negative Dyrk1A, Dyrk1AK188R, which results in the loss of its kinase activity, significantly promotes Tau exon10 inclusion); physiological function (enzyme Dyrk1A regulates the pre-mRNA alternative splicing of Tau through splicing factors. Dyrk1A interacts with SRp55 through its RRM domain, phosphorylates its proline-rich domain and inhibits its ability to promote Tau exon 10 inclusion. Upregulation of Dyrk1A disrupts the alternative splicing of Tau exon 10, which encodes the second microtubule-binding repeat. Tau 10 alternative splicing generates Tau isoforms with three- or four-microtubule-binding repeats, named 3R-tau and 4R-tau Dysregulation of the alternative splicing of Tau exon 10 causes several types of neurodegenerative diseases, e.g. neurofibrillary degeneration)
Localisation: nucleus
Source tissue: brain
Variants: K188R (a dominant negative, inactive Dyrk1A mutant)
pH optimum: 7.4 (assay at)
Temperature optimum: 30 °C (assay at)
Cloning: gene dyrk1A, Dyrk1A and HA-tagged SRp55 are cotransfected into HEK-293FT cells for 48 h, and SRp55 is immunoprecipitated with anti-HA antibodies. Dyrk1A is coimmunoprecipitated by SRp55. SRp55 interacts with Dyrk1A through its RRM domain. DYRK1A and SRp55 coexpression and colocalization in HeLA cell nuclei
Names used: dual specificity tyrosine-phosphorylated and regulated kinase 1A; DYRK1A

Pan, Y.; Wang, Y.; Bryant, S.H. Pharmacophore and 3D-QSAR characterization of 6-arylquinazolin-4-amines as Cdc2-like kinase 4 (Clk4) and dual specificity tyrosine-phosphorylation-regulated kinase 1A (Dyrk1A) inhibitors (2013), J. Chem. Inf. Model., 53, 938-947.
Organisms: Homo sapiens
Protein: DYRK1A (Q13627)
Inhibitors (-): (5-{4-[(5-methylfuran-2-yl)amino]quinazolin-6-yl}furan-2-yl)methanol; (5-{4-[methyl(3-methylthiophen-2-yl)amino]quinazolin-6-yl}furan-2-yl)methanol; 5-[4-(thiophen-2-ylamino)quinazolin-6-yl]furan-2-carboxylic acid; 5-{4-[(5-methylfuran-2-yl)amino]quinazolin-6-yl}furan-2-carboxylic acid; 6-(1,3-benzodioxol-5-yl)-N-(1,3-thiazol-2-yl)quinazolin-4-amine; 6-(1,3-benzodioxol-5-yl)-N-(1H-imidazol-2-yl)-N-methylquinazolin-4-amine; 6-(1,3-benzodioxol-5-yl)-N-(1H-imidazol-2-yl)quinazolin-4-amine; 6-(1,3-benzodioxol-5-yl)-N-(1H-imidazol-4-ylmethyl)quinazolin-4-amine; 6-(1,3-benzodioxol-5-yl)-N-(2,2-dimethylpropyl)quinazolin-4-amine; 6-(1,3-benzodioxol-5-yl)-N-(2-methyl-1,3-thiazol-4-yl)quinazolin-4-amine; 6-(1,3-benzodioxol-5-yl)-N-(2-methylfuran-3-yl)quinazolin-4-amine; 6-(1,3-benzodioxol-5-yl)-N-(3-methylthiophen-2-yl)quinazolin-4-amine; 6-(1,3-benzodioxol-5-yl)-N-(5-methylfuran-2-yl)quinazolin-4-amine; 6-(1,3-benzodioxol-5-yl)-N-(5-methylthiophen-2-yl)quinazolin-4-amine; 6-(1,3-benzodioxol-5-yl)-N-(furan-2-yl)-N-methylquinazolin-4-amine; 6-(1,3-benzodioxol-5-yl)-N-(furan-2-yl)quinazolin-4-amine; 6-(1,3-benzodioxol-5-yl)-N-(furan-3-yl)quinazolin-4-amine; 6-(1,3-benzodioxol-5-yl)-N-(tetrahydro-2H-pyran-3-yl)quinazolin-4-amine; 6-(1,3-benzodioxol-5-yl)-N-(tetrahydrofuran-2-yl)quinazolin-4-amine; 6-(1,3-benzodioxol-5-yl)-N-(tetrahydrofuran-3-yl)quinazolin-4-amine; 6-(1,3-benzodioxol-5-yl)-N-(thiophen-2-yl)quinazolin-4-amine; 6-(1,3-benzodioxol-5-yl)-N-cyclopentylquinazolin-4-amine; 6-(1,3-benzodioxol-5-yl)-N-ethyl-N-(thiophen-2-yl)quinazolin-4-amine; 6-(1,3-benzodioxol-5-yl)-N-methyl-N-(1,3-thiazol-2-yl)quinazolin-4-amine; 6-(1,3-benzodioxol-5-yl)-N-methyl-N-(2-methyl-1,3-thiazol-4-yl)quinazolin-4-amine; 6-(1,3-benzodioxol-5-yl)-N-methyl-N-(3-methylthiophen-2-yl)quinazolin-4-amine; 6-(1,3-benzodioxol-5-yl)-N-methyl-N-(4-methyl-1,3-thiazol-2-yl)quinazolin-4-amine; 6-(1,3-benzodioxol-5-yl)-N-methyl-N-(5-methyl-1,3,4-oxadiazol-2-yl)quinazolin-4-amine; 6-(1,3-benzodioxol-5-yl)-N-methyl-N-(thiophen-2-yl)quinazolin-4-amine; 6-(1-methyl-1H-indazol-6-yl)-N-(thiophen-2-yl)quinazolin-4-amine; 6-(1-methyl-1H-indol-5-yl)-N-(thiophen-2-yl)quinazolin-4-amine; 6-(2-chlorophenyl)-N-(thiophen-2-yl)quinazolin-4-amine; 6-(2-methylfuran-3-yl)-N-(5-methylfuran-2-yl)quinazolin-4-amine; 6-(3,4-dimethoxyphenyl)-N-(thiophen-2-yl)quinazolin-4-amine; 6-(3-chlorophenyl)-N-(thiophen-2-yl)quinazolin-4-amine; 6-(3-methoxyphenyl)-N-(thiophen-2-yl)quinazolin-4-amine; 6-(3-methylphenyl)-N-(thiophen-2-yl)quinazolin-4-amine; 6-(4-fluoro-1,3-benzodioxol-5-yl)-N-(thiophen-2-yl)quinazolin-4-amine; 6-(4-methoxyphenyl)-N-(thiophen-2-yl)quinazolin-4-amine; 6-(furan-2-yl)-N-(thiophen-2-yl)quinazolin-4-amine; 6-(furan-3-yl)-N-(2-methyl-1,3-thiazol-4-yl)quinazolin-4-amine; 6-(furan-3-yl)-N-(thiophen-2-yl)quinazolin-4-amine; 6-(furan-3-yl)-N-methyl-N-(3-methylthiophen-2-yl)quinazolin-4-amine; 6-(pyridin-3-yl)-N-(thiophen-2-yl)quinazolin-4-amine; 7-(1,3-benzodioxol-5-yl)-N-(thiophen-2-yl)quinazolin-4-amine; ethyl 5-[4-(1H-imidazol-2-ylamino)quinazolin-6-yl]furan-2-carboxylate; ethyl 5-[4-(thiophen-2-ylamino)quinazolin-6-yl]furan-2-carboxylate; ethyl 5-{4-[(1H-imidazol-4-ylmethyl)amino]quinazolin-6-yl}furan-2-carboxylate; ethyl 5-{4-[(2-methyl-1,3-thiazol-4-yl)amino]quinazolin-6-yl}furan-2-carboxylate; ethyl 5-{4-[(5-methylfuran-2-yl)amino]quinazolin-6-yl}furan-2-carboxylate; ethyl 5-{4-[methyl(3-methylthiophen-2-yl)amino]quinazolin-6-yl}furan-2-carboxylate; synthesis and evaluation of a series of 6-arylquinazolin-4-amine inhibitors as enzyme inhibitors, three-dimensional quantitative structure-activity relationship (3D-QSAR) studies, binding mode from docking studies, molecular homology modeling, overview. A hydrogen bond between ligand and the counterpart Lys 188 in Dyrk1A is present in part of the crystal structures of Dyrk1A (PDB IDs 3ANQ and 3ANR). By contrast, the involvement of the residue at the same position as Leu242 in the hydrogen bond interaction is available in all identified Dyrk1A structures (PDB IDs: 3ANQ, 3ANR, 2WO6, and 2VX3)
Inhibitors (-): N-(thiophen-2-yl)-6-(3,4,5-trimethoxyphenyl)quinazolin-4-amine; N-tert-butyl-6-{5-[(ethylamino)methyl]furan-2-yl}quinazolin-4-amine; {5-[4-(thiophen-2-ylamino)quinazolin-6-yl]furan-2-yl}methanol
IC50: pIC50 values of 6-arylquinazolin-4-amine inhibitors, overview
Names used: dual specificity tyrosine-phosphorylation-regulated kinase 1A Dyrk1A

Abekhoukh, S.; Planque, C.; Ripoll, C.; Urbaniak, P.; Paul, J.-L.; Delabar, J.-M.; Janel, N. Dyrk1A, a serine/threonine kinase, is involved in ERK and Akt activation in the brain of hyperhomocysteinemic mice (2013), Mol. Neurobiol., 47, 105-116.
Organisms: Mus musculus
Protein: Dyrk1a (Q61214)
Natural substrates and products: ATP + a protein -> ADP + a phosphoprotein; ATP + extracellular MAP kinase kinase -> ADP + phospho-[MAP kinase kinase]; ATP + extracellular signal-regulated kinase -> ADP + phospho-[extracellular signal-regulated kinase]
Cofactors: ATP
Metals and ions: Mg2+ (required)
Inhibitors (-): harmine
Function: malfunction (Dyrk1A expression is increased in the brain of cystathionine-beta-synthase (CBS)-deficient mice. The murine model of hyperhomocysteinemia shows an activation of extracellular signal-regulated kinase (ERK) pathway. Significant increase of phosphorylated ERK, phosphorylated MAP kinase kinases, and phosphorylated Akt in the brain of CBS-deficient and Dyrk1A-overexpressing mice. Interaction between Dyrk1A and Grb2 is increased in the brain of Dyrk1A transgenic mice, but Dyrk1A overexpression results in decreased interaction of sprouty 2 and Grb2, and in increased receptor tyrosine kinases phosphorylation and activation, overview); physiological function (Dyrk1A is involved in diverse functions ranging from development and growth to apoptosis)
Source tissue: brain
Cloning: gene DYRK1A, quantitative expression analysis
Names used: DYRK1A

Zhou, N.; Yuan, S.; Wang, R.; Zhang, W.; Chen, J.J. Role of dual specificity tyrosine-phosphorylation-regulated kinase 1B (Dyrk1B) in S-phase entry of HPV E7 expressing cells from quiescence (2015), Oncotarget, 6, 30745-30761.
Organisms: Homo sapiens
Natural substrates and products: ATP + p27 -> ADP + phospho-p27 (p27 phosphorylation at Ser10 and Thr198)
Substrates and products: ATP + VSNGSPSLER -> ADP + VSNGpSPSLER (a p27-derived peptide, residues 6-15)
Function: malfunction (knockdown of Dyrk1B by siRNA leads to a modest but statistically significant reduction of BrdU incorporation in RPE1-E7 cells, and reduction of Dyrk1B or mutation T198A significantly reduce S10P in E7 expressing cells); physiological function (enzyme Dyrk1B is a dual-specificity kinase and negative regulator of cell proliferation in quiescent cells. Dyrk1B plays a positive role in S-phase entry of quiescent high-risk human papillomavirus E7 oncogene, HPV E7, expressing cells, and Dyrk1B upregulates HPV E7. Dyrk1B contributes to p27 phosphorylation (at Ser10 and Thr198), which is important for the proliferation of HPV E7 expressing cells. DYRK1B overexpression does not increase S-phase entry in control RPE1 cells)
Expression: up-regulated (the enzyme is upregulated in cells expressing the high-risk human papillomavirus E7 oncogene, which promotes S-phase entry of host cells from quiescent state in the presence of elevated cell cycle inhibitor p27Kip1)
Localisation: nucleus (the majority of Dyrk1B proteins are localized in the nucleus in both vector and E7 expressing cells)
Source tissue: RPE-1 cell (retinal pigmented epithelial cells)
Variants: T198A (site-directed mutagenesis, the mutation reduces the enzyme activity compared to the wild-type enzyme)
Purification: native enzyme partially from both vector and E7 expressing cells by subcellular fractionation
Application: medicine (Dyrk1B may serve as a target for therapy in human papillomavirus-associated cancers)
Names used: dual specificity tyrosine-phosphorylation-regulated kinase 1B; DYRK1B

Xu, F.; Meng, T.; Li, P.; Yu, Y.; Cui, Y.; Wang, Y.; Gong, Q.; Wang, N.N. A soybean dual-specificity kinase, GmSARK, and its Arabidopsis homolog, AtSARK, regulate leaf senescence through synergistic actions of auxin and ethylene (2011), Plant Physiol., 157, 2131-2153.
Organisms: Arabidopsis thaliana, Glycine max
Substrates and products: the enzyme autophosphorylates on both serine/threonine and tyrosine residues [Glycine max, Arabidopsis thaliana]
Function: malfunction (a T-DNA insertion mutant of AtSARK shows significantly delayed senescence, while inducible overexpression of AtSARK in Arabidopsis thaliana causes precocious senescence and abnormal floral organ development. phenotypes of transgenic lines, overview) [Arabidopsis thaliana]; malfunction (inducible GmSARK overexpression in Arabidopsis thaliana leads to early leaf senescence, chloroplast destruction, and abnormal flower morphology. GmSARK-overexpressing seedlings reveal a multitude of changes in phytohormone synthesis and signaling, specifically the repression of cytokinin functions and the induction of auxin and ethylene pathways. Inhibition of either auxin action or ethylene biosynthesis alleviates the senescence induced by GmSARK. Mutation of either auxin resistant1 or ethylene insensitive2 genes completely reverses the GmSARK-induced senescence. Phenotype, detailed overview) [Glycine max]; metabolism (the SARK-mediated pathway may be a widespread mechanism in regulating leaf senescence) [Glycine max]; physiological function (enzyme GmSARK mediates leaf senescence, it has specific roles in senescence-inducing hormonal pathways, molecular mechanism, overview) [Glycine max]
Source tissue: leaf [Glycine max, Arabidopsis thaliana]; seedling [Arabidopsis thaliana]
Post-translational modification: phosphoprotein (the enzyme autophosphorylates on both serine/threonine and tyrosine residues) [Glycine max, Arabidopsis thaliana]
Variants: construction of a a T-DNA insertion mutant of AtSARK that shows significantly delayed senescence [Arabidopsis thaliana]
Cloning: AtSARK, the gene gene consists of 11 exons, quantitative RT-PCR analysis, inducible overexpression of AtSARK in Arabidopsis thaliana causes precocious senescence and abnormal floral organ development [Arabidopsis thaliana]; GmSARK, quantitative RT-PCR analysis, inducible overexpression in Arabidopsis thaliana leads to early leaf senescence, chloroplast destruction, and abnormal flower morphology. GmSARK-overexpressing seedlings reveal a multitude of changes in phytohormone synthesis and signaling, specifically the repression of cytokinin functions and the induction of auxin and ethylene pathways. Overexpressing GmSARK induces the expression of critical senescence-related transcription factors, including NAC1, NAC2, WRKY6, and AtNAP, in Arabidopsis seedlings [Glycine max]
Names used: AtSARK [Arabidopsis thaliana]; GmSARK [Glycine max]; leucine-rich repeat-receptor-like protein kinase [Glycine max, Arabidopsis thaliana]

Kajikawa, M.; Sawaragi, Y.; Shinkawa, H.; Yamano, T.; Ando, A.; Kato, M.; Hirono, M.; Sato, N.; Fukuzawa, H. Algal dual-specificity tyrosine phosphorylation-regulated kinase, triacylglycerol accumulation regulator1, regulates accumulation of triacylglycerol in nitrogen or sulfur deficiency (2015), Plant Physiol., 168, 752-764.
Organisms: Chlamydomonas reinhardtii, Chlamydomonas reinhardtii C-9
Protein: A0A0G4DBZ7 [Chlamydomonas reinhardtii, Chlamydomonas reinhardtii C-9]
Natural substrates and products: ATP + a protein -> ADP + a phosphoprotein [Chlamydomonas reinhardtii, Chlamydomonas reinhardtii C-9]
Substrates and products: the kinase domain of TAR1 shows auto- and transphosphorylation activities [Chlamydomonas reinhardtii, Chlamydomonas reinhardtii C-9]
Cofactors: ATP [Chlamydomonas reinhardtii]
Metals and ions: Mg2+ (required) [Chlamydomonas reinhardtii]
Function: evolution (the enzyme is a member of kinase1 (Yak1) subfamily in the dual-specificity tyrosine phosphorylation-regulated kinase family. The kinase domain of TAR1 also has conserved functional features of the DYRK family, such as an ATP anchor, a phosphate anchor, a catalytic loop, a cation-binding site, and an activation loop) [Chlamydomonas reinhardtii]; malfunction (the TAR1-defective mutant, tar1-1, accumulates TAG to levels 0.5 and 0.1fold of those of a wild-type strain in sulfur- and nitrogen-deficient conditions, respectively. In N-deficient conditions, tar1-1 shows more pronounced arrest of cell division than the wild-type, has increased cell size and cell dry weight, and maintains chlorophyll and photosynthetic activity, which are not observed in S-deficient conditions. In N-deficient conditions, global changes in expression levels of nitrogen deficiency-responsive genes in nitrogen assimilation and tetrapyrrole metabolism are noted between tar1-1 and wild-type cells. Mutant tar1-1 cells retain their photosynthetic activity in N-deficient conditions. The wild-type TAR1 gene restores the low-TAG accumulation phenotype. Phenotype, overview) [Chlamydomonas reinhardtii]; physiological function (TAR1 is a regulator of TAG accumulation in S- and N-deficient conditions, and it functions in cell growth and repression of photosynthesis in conditions of nitrogen deficiency. The kinase domain of TAR1 also has conserved functional features of the DYRK family, such as an ATP anchor, a phosphate anchor, a catalytic loop, a cation-binding site, and an activation loop. TAR1 enhances the degradation of chlorophyll and photosynthesis-related proteins, which leads to a decrease of photosynthetic activity in wild-type cells in N-deficient conditions. TAR1 also might enhance acetate assimilation and rate of cell division and prevent increase of cell biomass) [Chlamydomonas reinhardtii]
Variants: K523R (site.directed mutagenesis, substitution of the putative phosphate anchor Lys, mutant pTAR1KD is catalytically inactive) [Chlamydomonas reinhardtii]; AdipoRed fluorescence-activated cell sorting-based screening of low triacylglycerol-accumulating mutants in nutrient (nitrogen and sulfur)-deficient conditions, identification of the TAR1-defective mutant tar1-1 with a DNA tag insertion in the TAR1 locus. the phenotypes of tar1-1 related to triacylglycerol are caused by disruption of the TAR1 gene. The wild-type TAR1 gene restores the low-TAG accumulation phenotype [Chlamydomonas reinhardtii]
Cloning: gene TAR1, DNA and amino acid sequence determination and analysis, genetic organization [Chlamydomonas reinhardtii]
Names used: dual-specificity tyrosine phosphorylation-regulated kinase [Chlamydomonas reinhardtii]; GCRFno11_b05 (locus name) [Chlamydomonas reinhardtii]; TAR1 [Chlamydomonas reinhardtii]; triacylglycerol accumulation regulator1 [Chlamydomonas reinhardtii]

Yan, H.; Hu, K.; Wu, W.; Li, Y.; Tian, H.; Chu, Z.; Koeffler, H.P.; Yin, D. Low expression of DYRK2 (dual specificity tyrosine phosphorylation regulated kinase 2) correlates with poor prognosis in colorectal cancer (2016), PLoS ONE, 11, e0159954.
Organisms: Homo sapiens
Protein: DYRK2 (Q92630)
Function: evolution (enzyme DYRK2 is a member of the dual specificity kinase family, which can phosphorylate both Ser/Thr and Tyr substrates. At least seven DYRK family members have been identified (DYRK1A, DYRK1B, DYRK1C, DYRK2, DYRK3, DYRK4A and DYRK4B)); physiological function (role of DYRK2 in human cancer and as a potential oncogene. Overexpression of DYRK2 predicts a better survival in human non-small cell lung cancer, low expression level of DYRK2 correlates with poor prognosis in colorectal cancer. DYRK2 expression is significantly downregulated in colorectal cancer tissues compared with adjacent non-tumorous tissues. Enzyme DYRK2 inhibits cell invasion and migration in both HCT-116 and SW-480 cells and functions as a tumor suppressor in colorectal cancer cells. DYRK2 behaves as a proapoptotic kinase through phosphorylation of p53 at S46 which promotes its apoptotic activity. Downregulation of DYRK2 also induces a G2/M arrest. DYRK2 inhibits the proliferation, cell migration and invasion of colorectal cancer cells in vitro)
Source tissue: colorectal carcinoma cell (DYRK2 level is lower in primary or metastatic colorectal carcinoma compared to adjacent normal colon tissue or non-metastatic colorectal carcinoma, respectively. DYRK2 expression analysis of in 181 archived colorectal carcinoma samples, overview); esophageal adenocarcinoma cell; HCT-116 cell; lung adenocarcinoma cell; non-small cell lung cancer cell; SW-480 cell
Cloning: quantitative real-time PCR expression analysis of DYRK2 expression in colorectal carcinoma samples
Application: diagnostics (enzyme DYRK2 expression is an independent prognostic factor and can be used as a prognostic biomarker of human colorectal cancer)
Names used: dual specificity tyrosine phosphorylation regulated kinase 2; DYRK2